One subsystem of iCstr1116FB23 (BioModels MODEL2304270004), a genome-scale metabolic model of Corynebacterium striatum: 10 reactions and 15 genes.

1. 3-hydroxyacyl-CoA dehydratase (3-hydroxyisobutyryl-CoA) (mitochondria), EC 4.2.1.17
   2-Methylprop-2-enoyl-CoA + H2O => (S)-3-Hydroxyisobutyryl-CoA  (default)
   Genes: I6I73_08320 or I6I73_08330 or I6I73_09400 or I6I73_03365

2. 2 Methylprop 2 enoyl CoA  2 Methylbut 2 enoyl CoA, EC 4.2.1.17
   Trans-2-Methylbut-2-enoyl-CoA + H2O => (S)-3-Hydroxy-2-methylbutyryl-CoA  (default)
   Genes: I6I73_08320 or I6I73_08330 or I6I73_09400 or I6I73_03365

3. 3 hydroxyacyl CoA dehydrogenase  2 Methylacetoacetyl CoA, EC 1.1.1.178, 1.1.1.35
   (S)-3-Hydroxy-2-methylbutyryl-CoA + NAD+ <=> 2-Methyl-3-acetoacetyl-CoA + H+ + NADH  (default)
   Genes: I6I73_10625 or I6I73_03340 or I6I73_04595

4. 2-Methylacetyl-CoA thiolase, EC 2.3.1.16, 2.3.1.9
   2-Methyl-3-acetoacetyl-CoA + CoA => Acetyl-CoA + Propanoyl-CoA  (default)
   Genes: I6I73_09750 or I6I73_03375

5. Acetyl-CoA C-acetyltransferase, EC 2.3.1.9
   2 Acetyl-CoA <=> Acetoacetyl-CoA + CoA  (default)
   Genes: I6I73_08325 or I6I73_03375 or I6I73_04590

6. Propionyl-CoA carboxylase, EC 6.4.1.3
   ATP + Bicarbonate + Propanoyl-CoA => ADP + H+ + (S)-Methylmalonyl-CoA + Phosphate  (default)
   Genes: I6I73_04760 and I6I73_04805

7. Isoleucine transaminase, EC 2.6.1.42
   2-Oxoglutarate + L-Isoleucine <=> (S)-3-Methyl-2-oxopentanoate + L-Glutamate  (default)
   Genes: I6I73_11460

8. Leucine transaminase, EC 2.6.1.42, 2.6.1.6, 2.6.1.67
   2-Oxoglutarate + L-Leucine <=> 4-Methyl-2-oxopentanoate + L-Glutamate  (default)
   Genes: I6I73_11460

9. Valine transaminase, EC 2.6.1.42, 2.6.1.6
   2-Oxoglutarate + L-Valine <=> 3-Methyl-2-oxobutanoate + L-Glutamate  (default)
   Genes: I6I73_11460

10. Methylmalonate semialdehyde dehydrogenase, EC 1.2.1.27
   2-Methyl-3-oxopropanoate + CoA + NAD+ => CO2 + NADH + Propanoyl-CoA  (default)
   Genes: I6I73_03320

Subsystem: Valine, leucine and isoleucine degradation